Fibroblast growth factor 19 (gene FGF19, UniProt O95750, HMDBP12677); also called FGF-19

Organism: Homo sapiens
Specific function: Involved in the suppression of bile acid biosynthesis through down-regulation of CYP7A1 expression, following positive regulation of the JNK and ERK1/2 cascades. Stimulates glucose uptake in adipocytes. Activity requires the presence of KLB and FGFR4.
Domains: FGF (PF00167)

Pathways
Breast cancer (map05224); Calcium signaling pathway (map04020); Gastric cancer (map05226); MAPK signaling pathway (map04010); Melanoma (map05218); PI3K-Akt signaling pathway (map04151); Rap1 signaling pathway (map04015); Ras signaling pathway (map04014); Regulation of actin cytoskeleton (map04810)

Associated metabolites
Bile acid

Gene Ontology
Biological process: positive regulation of gene expression; nervous system development; organ morphogenesis; positive regulation of ERK1 and ERK2 cascade; regulation of cell migration; positive regulation of JNK cascade; positive regulation of protein phosphorylation; MAPK cascade; negative regulation of gene expression; positive regulation of glucose import; negative regulation of bile acid biosynthetic process; positive regulation of protein kinase B signaling cascade; fibroblast growth factor receptor signaling pathway; cell differentiation; positive regulation of cell proliferation
Cellular component: cytoplasm; extracellular space; extracellular region
Molecular function: growth factor activity; fibroblast growth factor receptor binding

References
PMID 15489334, PMID 12975309, PMID 15340161, PMID 12815072, PMID 17339340, PMID 9931477, PMID 10525310, PMID 16597617, PMID 17623664, PMID 18829467, PMID 19085950, PMID 20094046, PMID 23747249, PMID 14730967